The NAD+ salvage pathway and its control by the circadian clock
Circadian clock: linking epigenetics to aging. Ricardo Orozco-Solis, et al. Curr Opin Genet Dev. ;26:66-72. PMC5472345, F1

The NAD+ salvage pathway and its control by the circadian clock. The biosynthesis of NAD+ follows a circadian pattern, which is caused by the circadian expression of NAMPT, a rate-limiting enzyme in the NAD+biosynthetic salvage pathway. The Nampt gene contains E-boxes in its promoter, leading to direct transcriptional control by the dimer CLOCK:BMAL1. The fluctuating levels of NAD+ modulate the activity of SIRT1 which in turn regulates the transcriptional activity of CLOCK:BMAL1 on their targets genes. During the aging the levels of NAD+ decreases and might alter the circadian rhythms of clock-controlled genes (CCGs)

Possible Homo sapiens genes, matched automatically to the figure's text: SIRT1, BMAL1, FOXO1, NAMPT, STAT3, NHLH2, CLOCK
Possible Mus musculus genes, matched automatically to the figure's text: Sirt1, Bmal1, Foxo1, Nampt, Stat3, Nhlh2, H3, Clock
